GJD2
Organism: Homo sapiens
Protein name: Gap junction delta-2 protein

Ligands in cell-cell communication lists:
- Calcium: listed by MEBOCOST; metabolite channel
- GJD2 (Gap junction delta-2 protein): listed by NeuronChatDB; Gap junction protein
- Octanol: listed by MetaLinksDB; metabolite inhibition